Causal activity model. Organism: Drosophila melanogaster.

1. protein-macromolecule adaptor activity, enabled by Ddrgk1 [author statement supported by traceable reference: PMID 37086384]
   occurs in: cytoplasmic side of endoplasmic reticulum membrane [PMID 37086384]
   part of: protein ufmylation [PMID 37086384]
   directly positively regulates (+) step 2 (Ufl1 UFM1 ligase activity) [mutant phenotype: PMID 37086384]

2. UFM1 ligase activity, enabled by Ufl1 [mutant phenotype: PMID 37086384]
   input: Atg9 [PMID 37086384]
   occurs in: cytosol [PMID 37086384]
   part of: protein ufmylation [PMID 37086384]

Gene products: Atg9, Ddrgk1, Ufl1

Model: Ufmylation of Atg9 (D.mel)